Pathway figure: Case study of the discovered phosphorylation networks associated with insulin signaling pathway
Paper: RegPhos: a system to explore the protein kinase–substrate phosphorylation network in humans. Tzong-Yi Lee, et al. Nucleic Acids Res. 2011 Jan;39(Database issue):D777-D787. PMC3013804, Figure 3
Automatic matches of the figure's words to Homo sapiens gene names (unchecked): RAC1, ERBB2, INSR, JAK1, CDC42, PAK1, SHC1, GCK, GRB2, GAB1, SOS1, ZAP70, AKT1, RAF1, BAD, MAPK14, MAPK8, IRS1, MAPK7, MYC, TP53, ELK1, JUN, EGF
